(Fruf4Ac)1 (Glc4Ac)1
KEGG glycan G09138

## Properties
- Mass: 426.4
- Composition: (Fruf4Ac)1 (Glc4Ac)1

## Cross-references
- CCSD
- :
- 39921
